alpha,beta-methyleneadenosine 5'-triphosphate
Canis lupus familiaris, Comparative Toxicogenomics Database, MeSH C002630

Effects on cell and tissue processes:
- alpha,beta-methyleneadenosine 5'-triphosphate inhibits the reaction [Adenosine Triphosphate results in increased vasoconstriction], in Splenic Artery (PMID 12823258, 8925875)
- alpha,beta-methyleneadenosine 5'-triphosphate inhibits the reaction [Adenosine Triphosphate results in increased vasoconstriction], in Ear, Arteries (PMID 9314030)
- alpha,beta-methyleneadenosine 5'-triphosphate inhibits the reaction [Norepinephrine results in increased vasoconstriction], in Splenic Artery (PMID 12823258)
- alpha,beta-methyleneadenosine 5'-triphosphate inhibits the reaction [Phentolamine results in decreased vasoconstriction], in Splenic Artery (PMID 8925875)
- alpha,beta-methyleneadenosine 5'-triphosphate inhibits the reaction [Phentolamine results in increased vasoconstriction], in Splenic Artery (PMID 8925875)
- alpha,beta-methyleneadenosine 5'-triphosphate inhibits the reaction [Potassium Chloride results in increased vasoconstriction], in Coronary Vessels, Arteries (PMID 9369346)
- alpha,beta-methyleneadenosine 5'-triphosphate results in decreased vasoconstriction, in Splenic Artery (PMID 8925875)
- alpha,beta-methyleneadenosine 5'-triphosphate results in decreased vasoconstriction, in Ear, Arteries (PMID 9314030)
- alpha,beta-methyleneadenosine 5'-triphosphate results in increased vasoconstriction, in Coronary Vessels, Arteries (PMID 9369346)
- alpha,beta-methyleneadenosine 5'-triphosphate results in increased vasoconstriction, in Splenic Artery (PMID 8925875)
- Suramin inhibits the reaction [alpha,beta-methyleneadenosine 5'-triphosphate results in increased vasoconstriction], in Splenic Artery (PMID 8925875)
